Text mining of the figure suggests these Mus musculus genes: Topbp1, E2f1, Atr

Caption: An integrated model for the function of TopBP1 in the normal cell cycle and in cancer cells. (A) TopBP1 is induced by E2F during G1/S transition. It participates in DNA replication and ATR activation. It also restricts p53 activity and E2F1-dependent apoptosis to ensure smooth progression of S phase. (B) TopBP1 is upregulated through deregulation of the pRb pathway or other mechanisms. Overexpression of TopBP1 in some cancer cells then may inhibit both p53 and E2F1 activities in checkpoint or apoptosis. In this manner, upregulation of TopBP1 links pRb and p53 pathways in cancer.
Paper: Regulation of p53 by TopBP1: a Potential Mechanism for p53 Inactivation in Cancer  . Kang Liu, et al. Mol Cell Biol. 2009 May;29(10):2673-2693. PMC2682038, F8
Pathway figure: An integrated model for the function of TopBP1 in the normal cell cycle and in cancer cells
